ppiab (ZFIN:ZDB-GENE-030131-7459)
GO-CAM causal activity model. Organism: Danio rerio.

Annotated activities:
- ppiab acts causally upstream of or within response to hypoxia [PMID 16709914]